EC 1.14.14.149: 5-epiaristolochene 1,3-dihydroxylase

Other names: 5-epi-aristolochene 1,3-dihydroxylase; CYP71D20; EAH
Class: Oxidoreductases (EC 1.-.-.-) > Acting on paired donors, with incorporation or reduction of molecular oxygen. The oxygen incorporated need not be derived from O2 (EC 1.14.-.-) > With reduced flavin or flavoprotein as one donor, and incorporation of one atom of oxygen (EC 1.14.14.-)
Reaction catalysed:
- (+)-5-epi-aristolochene + 2 reduced [NADPH--hemoprotein reductase] + 2 O2 = capsidiol + 2 oxidized [NADPH--hemoprotein reductase] + 2 H2O + 2 H(+)
Rhea reactions: (+)-5-epi-aristolochene + 2 reduced [NADPH--hemoprotein reductase] + 2 O2 = capsidiol + 2 oxidized [NADPH--hemoprotein reductase] + 2 H2O + 2 H(+) (RHEA:28226)
Comments:
- A cytochrome P450 (heme-thiolate) protein.
- Kinetic studies suggest that 1beta-hydroxyepiaristolochene is mainly formed first followed by hydroxylation at C-3.
- However the reverse order via 3alpha-hydroxyepiaristolochene does occur.
- Formerly EC 1.14.13.119.
Cofactors recorded on its proteins: heme (1)

Swiss-Prot proteins (1 in 1 organisms):
- Nicotiana tabacum (Common tobacco): CYP71D20 (Q94FM7)
